Elevated gene expression of FAM50B/PTCHD3 leads to Inhibition of PI3K-Akt pathway
Key event relationship 3498, AOP-Wiki
Upstream event: Elevated gene expression of FAM50B/PTCHD3
Downstream event: Inhibition of PI3K-Akt pathway

Part of:
- Decreased DNA methylation of FAM50B/PTCHD3 leading to IQ loss of children via PI3K-Akt pathway (AOP 569)